A drug group

Class
  Anti-allergic agent
  DG01557  Histamine receptor antagonist
  DG01482  Histamine receptor H1 antagonist

Name of this drug group: Cyproheptadine
KEGG drug group DG01109

Members
  D07765  Cyproheptadine (INN)
  D02234  Cyproheptadine hydrochloride (JP19/USP)  <JP/US>

Comment
  ATC code: R06AX02
